MNXR129843: reaction in the MetaNetX namespace

Reaction: glycine + L-phenylalanine = Phe-Gly + H2O
Mass and charge balanced.
Compounds:
- glycine (MNXM29; chebi:57305), C2H5NO2, charge 0, SMILES [NH3+]CC(=O)[O-]
- L-phenylalanine (MNXM741664; chebi:58095), C9H11NO2, charge 0, SMILES [NH3+][C@@H](CC1=CC=CC=C1)C(=O)[O-]
- Phe-Gly (MNXM727875; chebi:73635), C11H14N2O3, charge 0, SMILES N[C@@H](CC1=CC=CC=C1)C(=O)NCC(=O)O
- H2O (WATER; mnx:WATER), H2O, charge 0, SMILES [H]O[H]
EC numbers: 3.4.13

The same reaction in each source database:
- SABIO-RK 10574: H2O + Phe-Gly = Glycine + Phenylalanine
